Lipoprotein biosynthesis (diacylglyceryl transfer) in Streptococcus pneumoniae (strain JJA)

Class: Protein modification

Member: Phosphatidylglycerol--prolipoprotein diacylglyceryl transferase, gene lgt (SPJ_1311), UniProt C1CF00, EC 2.5.1.145
  L-cysteinyl-[prolipoprotein] + a 1,2-diacyl-sn-glycero-3-phospho-(1'-sn-glycerol) = an S-1,2-diacyl-sn-glyceryl-L-cysteinyl-[prolipoprotein] + sn-glycerol 1-phosphate + H(+) [RHEA:56712]
  Location: Cell membrane; Multi-pass membrane protein
  Evidence for the pathway: by sequence model
